Organism: Homo sapiens
Source: PhosphoSitePlus regulatory sites

Modified sites with a known effect (2):
- S83 phosphorylation: VEQELPSsPKQPICF | process: cell cycle regulation | note: suppresses centriole ampli?cation in S phase | PMID 27065328
- K279 acetylation: ERQKTAEkERLFLVY | function: activity, inhibited; phosphorylation | note: acetylation at K279 limits protein activity and S83 phosphorylation | PMID 27065328

Protein: CEP76 (centrosomal protein 76)
UniProt: Q8TAP6
